MNXR197450: reaction in the MetaNetX namespace

Reaction: 2-oxoglutaryl-CoA(5-) + 5 H(+) = 2-Oxoglutaryl-CoA
Mass and charge balanced.

The same reaction in each source database:
- ModelSEED rxn42279: (2Z)-2-hydroxypent-2-enedioyl-CoA = 2-oxoglutaryl-CoA
